Pathway figure: RNF8 involves in DSB signaling pathway
Paper: The Functions of DNA Damage Factor RNF8 in the Pathogenesis and Progression of Cancer. Tingting Zhou, et al. Int J Biol Sci. 2019;15(5):909-918. PMC6535783, F1
Candidate Homo sapiens genes, from OCR of the figure and alias matching: H2AX, ATM, CHD4, RNF8, MDC1, DYRK2, L3MBTL2, JMJD1C, RNF168, RAD51, PALB2, UBD

Caption: The role of RNF8 involves in DSB signaling pathway. The MRN complex senses the DSB and recruits ATM. Upon being activated by autophosphorylation, ATM phosphorylates histone H2AX (γH2AX). MDC1 recognizes γH2AX and is phosphorylated by ATM and then acts as a platform that recruits RNF8. RNF8 binds CHD4 to decondense chromatin and allow RNF8 to access H2A. RNF8 promotes monoubiquitination of H2A/H2AX with the help of DYRK2. Upon phosphorylation by ATM, L3MBTL2 associates with MDC1 and is polyubiquitinated by RNF8. Ubiquitinated L3MBTL2 recruits RNF168, which amplifies the polyubiquitination chain of H2A/H2AX. After being stabilized by RNF8, JMJD1C facilitates the demethylation and ubiquitination of MDC1. This effect promotes the recognition of RAP80 to ubiquitination signal. Subsequently, BRCA1 complex is recruited to RAP80 via CCDC98 and induces the downstream HR repair by Rad51 through PALB2. The RNF8-UBC13 complex also catalyzes K48 polyubiquitination of JMJD2A. The degradation of JMJD2A promotes the interaction of 53BP1 with methylated H3/H4 and induces NHEJ repair. 53BP1 is also recruited to K15 polyubiquitinated H2A conjugated by RNF8 and RNF168. The RNF8 partner DYRK2 also facilitates the recruitment of 53BP1 to DSB sites.
